Curated chemical-gene interactions, Comparative Toxicogenomics Database
Organism: Aedes aegypti

Interactions in context:
- RDL gene mutant form results in decreased susceptibility to the compound (PMID 9419893)

Compound: Picrotoxin (MeSH D010852)
